Mitogen-activated protein kinase SLT2/MPK1 (SLT2, YHR030C, UniProt Q00772); also called MAP kinase MPK1

Organism: Saccharomyces cerevisiae S288C
EC: 2.7.11.24
General function: signal transduction
Specific function: Serine/threonine protein kinase involved in a signal transduction pathway that plays a role in yeast cell morphogenesis and cell growth. This pathway seems to start by SMP3; then involve the kinase PKC1 that may act the BCK1 kinase that then phosphorylates MKK1 and MKK2 which themselves phosphorylate the SLT2/MPK1 kinase which itself then phosphorylates and activates the transcription factor RLM1. Directly phosphorylates BCY1 upon TOR complex 1 (TORC1) inhibition.

Pathways
Stress-activated signalling pathways: cell wall stress test 1 (PW007861)

Gene Ontology
Function: mRNA splicing via endonucleolytic cleavage and ligation involved in unfolded protein response; response to acidic pH; mitochondrion; barrier septum assembly; ATP binding; endoplasmic reticulum unfolded protein response; nucleus; fungal-type cell wall biogenesis; cellular bud neck; regulation of transcription factor import into nucleus; protein serine/threonine kinase activity; cellular bud tip; mating projection tip; regulation of cell size; regulation of fungal-type cell wall organization; protein phosphorylation; signal transduction; MAP kinase activity; pexophagy